Organism: Azospirillum brasilense

Sub-pathway: L-glutamate from 2-oxoglutarate and L-glutamine (NADP(+) route)
Step 1 of 1: Glutamate synthase [NADPH] large chain, gene gltB, UniProt Q05755, EC 1.4.1.13
  2 L-glutamate + NADP(+) = L-glutamine + 2-oxoglutarate + NADPH + H(+) [RHEA:15501]
  Cofactors: [3Fe-4S] cluster, FAD, FMN
Step 1 of 1: Glutamate synthase [NADPH] small chain, gene gltD, UniProt Q05756, EC 1.4.1.13
  2 L-glutamate + NADP(+) = L-glutamine + 2-oxoglutarate + NADPH + H(+) [RHEA:15501]
  Cofactors: [4Fe-4S] cluster

Pathway: L-glutamate biosynthesis via GLT pathway (amino-acid biosynthesis) in Azospirillum brasilense.
